Organism: Desulfovibrio salexigens DSM 2638
Source: RegPrecise 3
Regulator type: Transcription factor
Size: 3 genes in 2 operons
Method: comparative genomics reconstruction; positions are relative to the first gene's start codon

Regulated operons:
Operon Desal_1392-Desal_1391
  Sites: GAGATGTCGACATATA at -101 (score 4.4); AAAATGTCGACATTAG at -67 (score 5.8)
  Desal_1392: endoribonuclease, L-PSP family
  Desal_1391: 1-aminocyclopropane-1-carboxylate deaminase
Operon gltP
  Site: ATAATGTCGACATTTG at -255 (score 5.8)
  gltP (Desal_1393): probable H+/Na+-glutamate symporter

Regulon: DVU2644 regulon
Biological process: Amino acid metabolism
Regulator family: GntR/Others
Regulator locus tag: Desal_1386
Regulog: DVU2644 - Desulfovibrionales
